Hydrogen sulfide biosynthesis in Synechococcus elongatus (strain ATCC 33912 / PCC 7942 / FACHB-805) (Anacystis nidulans R2)

Class: Sulfur metabolism

Sub-pathway: sulfite from sulfate
Step 1 of 3: Sulfate adenylyltransferase, gene sat (Synpcc7942_0295), UniProt Q31RJ2, EC 2.7.7.4
  sulfate + ATP + H(+) = adenosine 5'-phosphosulfate + diphosphate [RHEA:18133]
  Evidence for the pathway: by sequence model
Step 3 of 3: Phosphoadenosine 5'-phosphosulfate reductase, gene cysH (Synpcc7942_2506), UniProt Q55309, EC 1.8.4.8
  [thioredoxin]-disulfide + sulfite + adenosine 3',5'-bisphosphate + 2 H(+) = [thioredoxin]-dithiol + 3'-phosphoadenylyl sulfate [RHEA:11724]
  Location: Cytoplasm
  Evidence for the pathway: by sequence model
